# ADP-sugar sugarphosphohydrolase
KEGG reaction R03570

Equation
ADP-sugar + H2O <=> AMP + alpha-D-Aldose 1-phosphate

Compounds
H2O (C00001, H2O)
AMP (C00020, C10H14N5O7P)
alpha-D-Aldose 1-phosphate (C00991)
ADP-sugar (C01469, C10H14N5O10P2R)

Substrate-product pairs
AMP / ADP-sugar (RC00002)

Enzymes
ADP-sugar diphosphatase (EC 3.6.1.21)

Comment
general reaction (see R00951, R01885 and R02677)
